MNXR154771: Metabolism (Formation/Degradation) of AsnPheCys

Reaction: L-asparagine + L-cysteine + L-phenylalanine = Asparaginyl-Phenylalanyl-Cysteine + 2 H2O
Mass and charge balanced.

The same reaction in each source database:
- BiGG ASNPHECYSr (Metabolism (Formation/Degradation) of AsnPheCys): L-Asparagine + L-Cysteine + L-Phenylalanine = 2 H2O H2O + Asparaginyl-Phenylalanyl-Cysteine
- VMH ASNPHECYSr: 2 Water + Asparaginyl-Phenylalanyl-Cysteine => L-asparagine + L-cysteine + L-phenylalanine
